Arachidonic acid metabolism

ModelSEED model template for Gram-negative bacteria, version 7. Each reaction is followed by the functional roles that bring it into a model.

2 O2 + Arachidonate => PGG2 (rxn01163; conditional)
O2 + Arachidonate => 15(S)-HPETE (rxn01164; conditional)
2 GSH + 15(S)-HPETE <=> H2O + Oxidized glutathione + 15(S)-HETE (rxn04841; conditional)
NAD + 15(S)-HETE <=> NADH + H+ + 15-OxoETE (rxn03112; conditional)
NADP + 15(S)-HETE <=> NADPH + H+ + 15-OxoETE (rxn03113; conditional)
O2 + Arachidonate => 8(R)-HPETE (rxn01165; conditional)
O2 + Arachidonate => 5(S)-HPETE (rxn01166; conditional)
5(S)-HPETE <=> H2O + LTA4 (rxn02193; conditional)
H2O + LTA4 <=> Leukotriene B4 (rxn02192; conditional)
NADPH + O2 + H+ + Leukotriene B4 => H2O + NADP + 20-OH-LTB4 (rxn02726; conditional)
O2 + Arachidonate => 12(S)-HPETE (rxn01167; conditional)
12(S)-HPETE <=> Hepoxilin A3 (rxn04845; conditional)
Prostaglandin H2 <=> Dinoprostone (rxn01622; conditional)
Dinoprostone <=> H2O + PGA2 (rxn01882; gapfilling)
PGA2 <=> PGC2 (rxn03428; gapfilling)
PGB2 <=> PGC2 (rxn03429; gapfilling)
Prostaglandin H2 <=> Prostaglandin D2 (rxn01623; conditional)
Prostaglandin D2 <=> H2O + PGJ2 (rxn02019; gapfilling)
PGJ2 <=> delta-12-PGJ2 (rxn03430; gapfilling)
delta-12-PGJ2 <=> H2O + 15-Deoxy-PGJ2 (rxn04870; gapfilling)
Prostaglandin H2 <=> PGI2 (rxn01624; conditional)
Prostaglandin H2 <=> Thromboxane A2 (rxn01625; conditional)
H2O + Thromboxane A2 <=> Thromboxane B2 (rxn02734; gapfilling)
NADP + PGF2a <=> NADPH + H+ + Dinoprostone (rxn01881; conditional)
NAD + PGF2a <=> NADH + H+ + 15-Keto-PGF2a (rxn01941; conditional)
H2O + PGI2 <=> 6-Keto-PGF1a (rxn02514; gapfilling)
H2O + LTD4 <=> Glycine + LTE4 (rxn03427; conditional)
NADPH + O2 + H+ + LTE4 => H2O + NADP + 20-OH-LTE4 (rxn02967; conditional)
H2O + 5,6-Epoxytetraene <=> LXA4 (rxn04838; conditional)
H2O + 5,6-Epoxytetraene <=> LXB4 (rxn04839; conditional)
O2 + Arachidonate => 12(R)-HPETE (rxn04844; gapfilling)
NADPH + O2 + H+ + Arachidonate => H2O + NADP + 20-HETE (rxn04847; conditional)
NADPH + O2 + H+ + Arachidonate => H2O + NADP + 19(S)-HETE (rxn04852; conditional)
O2 + Arachidonate => 11(R)-HPETE (rxn04853; gapfilling)
NADPH + O2 + H+ + Arachidonate => H2O + NADP + 14,15-EET (rxn04854; conditional)
H2O + 14,15-EET <=> 14,15-DHET (rxn04911; conditional)
O2 + Arachidonate => 9(S)-HPETE (rxn04855; gapfilling)
NADPH + O2 + H+ + Arachidonate => H2O + NADP + 11,12-EET (rxn04856; conditional)
H2O + 11,12-EET <=> 11,12-DHET (rxn04912; conditional)
NADPH + O2 + H+ + Arachidonate => H2O + NADP + 8,9-EET (rxn04857; conditional)
H2O + 8,9-EET <=> 8,9-DHET (rxn04913; conditional)
NADPH + O2 + H+ + Arachidonate => H2O + NADP + 5,6-EET (rxn04858; conditional)
H2O + 5,6-EET <=> 5,6-DHET (rxn04914; conditional)
O2 + Arachidonate => 8(S)-HPETE (rxn04859; gapfilling)
NADPH + O2 + H+ + Arachidonate => H2O + NADP + 16(R)-HETE (rxn04860; conditional)
NADP + 11-epi-PGF2a <=> NADPH + H+ + Prostaglandin D2 (rxn11966; conditional)
GSH + LTA4 <=> Leukotriene C4 (rxn02194; conditional)
L-Glutamate + LTE4 <=> H2O + LTF4 (rxn03523; conditional)
2 GSH + 5(S)-HPETE <=> H2O + Oxidized glutathione + 5-HETE (rxn04840; conditional)
H2O + Hepoxilin B3 <=> Trioxilin B3 (rxn04843; conditional)
12(S)-HPETE <=> Hepoxilin B3 (rxn04846; conditional)
15(S)-HPETE <=> 15H-11,12-EETA (rxn04848; conditional)
H2O + 15H-11,12-EETA <=> 11,12,15-THETA (rxn04850; conditional)
15(S)-HPETE <=> 11H-14,15-EETA (rxn04849; conditional)
H2O + 11H-14,15-EETA <=> 11,14,15-THETA (rxn04851; conditional)